EC 2.4.2.17: ATP phosphoribosyltransferase (BRENDA) (part 2 of 3)
Reaction: 1-(5-phospho-beta-D-ribosyl)-ATP + diphosphate = ATP + 5-phospho-alpha-D-ribose 1-diphosphate
Storage in Salmonella enterica subsp. enterica serovar Typhimurium: -15°C, several months [Ames 1961]; 4°C, 0.01 M Tris, 0.10 M NaCl, 0.4 mM histidine, 2.8 mM 2-mercaptoethanol, 0.5 mM EDTA, pH 7.5, 50% loss of activity after several days [Voll 1967]; 4°C, HEPES buffer pH 7.5, final ammonium sulfate microcrystalline enzyme in 60% saturated ammonium sulfate, 0.1 M NaCl, 0.01 M Tris, 1.5 mM EDTA, 10 mM dithiothreitol, stable for 1 month, greater than 95% activity retained [Parsons 1974]; storage in liquid nitrogen of quick-frozen enzyme in HEPES buffer pH 7.5, 0.1 M NaCl, 0.01 M Tris, 0.5 mM EDTA, 1 mM dithiothreitol, 1 mM histidine, indefinitely stable, preserves 100% activity. The critical factor for stability seems to be the maintenance of a sulfhydryl-reducing environment, high dithiothreitol concentrations has no adverse effect at either 0°C or 37°C [Parsons 1974]
Purification in Salmonella enterica subsp. enterica serovar Typhimurium: ammonium sulfate precipitation and DEAE-cellulose chromatography [Martin 1963]; chromatography on Sephadex G-75 [Ames 1961]; Mn2+ precipitation, DEAE-cellulose and ammonium sulfate precipitation, later on Sephadex G-150 [Voll 1967]; first purification by heating the crude extract, ammonium sulfate precipitation and selective histidine-dependent ammonium sulfate precipitation [Parsons 1974]

Protein in Mycobacterium tuberculosis: studied in [Cho 2003, Pedreno 2012]; hisG (P9WMN1) [Cho 2008, Moggre 2017]
Natural substrates and products in Mycobacterium tuberculosis: ATP + 5-phospho-alpha-D-ribose 1-diphosphate -> diphosphate + N-1-(5'-phosphoribosyl)-ATP [Cho 2003]; 1-(5-phospho-beta-D-ribosyl)-ATP + diphosphate <=> ATP + 5-phospho-alpha-D-ribose 1-diphosphate [Moggre 2017]
Substrates and products in Mycobacterium tuberculosis: ATP + 5-phospho-alpha-D-ribose 1-diphosphate <=> 1-(5-phospho-D-ribosyl)-ATP + diphosphate [Cho 2003]; ATP + 5-phospho-alpha-D-ribose 1-diphosphate -> 1-(5-phospho-D-ribosyl)-ATP + diphosphate [Cho 2008]; ATP + 5-phospho-alpha-D-ribose 1-diphosphate <=> 1-(5-phospho-alpha-D-ribosyl)-ATP + diphosphate [Pedreno 2012]
Metals and ions in Mycobacterium tuberculosis: K+ [Pedreno 2012]; Mg2+ (Kact = 1.9 mM; Ki = 23 mM) [Pedreno 2012]; Mg2+ (required for activity) [Moggre 2017]
Inhibitors (-) in Mycobacterium tuberculosis: L-histidine (allosteric inhibition, synergistically favored by AMP; feed-back inhibition) [Cho 2003]; (4E)-4-[(4-chlorophenyl)(hydroxy)methylidene]-1-(pyridin-3-ylmethyl)-5-(3,4,5-trimethoxyphenyl)pyrrolidine-2,3-dione (binds to the cavity between the domains I and II. The terminal chlorobenzoyl group of 1 makes hydrophobic interactions with the amphiphilic pocket near the phosphoribosyl pyrophosphate binding site) [Cho 2008]; 1-[(5,6-diphenyl-1,2,4-triazin-3-yl)sulfanyl]-3-(1,3-thiazol-2-yl)propan-2-one (most potent inhibitor, spans the PR-ATP binding site, exhibits greater than 50% inhibition at 0.01 mM, 40% inhibition at 0.001 mM) [Cho 2008]; 2-([7-[(3-hydroxyphenyl)amino]-4-nitro-2,1,3-benzoxadiazol-5-yl]amino)-5-nitrophenol (exhibits 46% inhibition) [Cho 2008]; 2-[(2-bromo-3,5-dinitrophenyl)carbonyl]-N-phenylhydrazinecarboxamide (exhibits 71% inhibition) [Cho 2008]; 4-methoxybenzyl 2-methyl-5-oxo-4,7-dithiophen-2-yl-1,4,5,6,7,8-hexahydroquinoline-3-carboxylate (interacts with the phosphoribosyl diphosphate binding site but less strongly compared to compound 6 , exhibits greater than 50% inhibition at 0.01 mM) [Cho 2008]; ethyl [(6-nitro-1,3-benzothiazol-2-yl)amino](oxo)acetate (exhibits 39% inhibition) [Cho 2008]; N-[3-[(6-nitro-1,3-benzothiazol-2-yl)amino]-3-oxo-1-phenylpropyl]benzamide (occupies only the phosphoribosyl diphosphate binding site, exhibits greater than 50% inhibition at 0.01 mM, 35% inhibition at 0.001 mM) [Cho 2008]; EDTA [Pedreno 2012]; L-histidine (allosteric inhibitor, inhibition dependent on pH, uncompetitive versus ATP, noncompetitive versus 5-phospho-alpha-D-ribosyl diphosphate) [Pedreno 2012]; Mg2+ (at high concentrations, Ki = 23 mM) [Pedreno 2012]; AMP [Moggre 2017]; L-histidine [Moggre 2017]
Ki in Mycobacterium tuberculosis: 0.002 mM for 1-[(5,6-diphenyl-1,2,4-triazin-3-yl)sulfanyl]-3-(1,3-thiazol-2-yl)propan-2-one [Cho 2008]; 0.002 mM for N-[3-[(6-nitro-1,3-benzothiazol-2-yl)amino]-3-oxo-1-phenylpropyl]benzamide [Cho 2008]; 0.004 mM for L-histidine (uncompetitive versus ATP, pH 8.0, 25°C) [Pedreno 2012]; 0.0079 mM for L-histidine (uncompetitive versus ATP, pH 8.25, 25°C) [Pedreno 2012]; 0.0235 mM for L-histidine (Kii-value, non competitive versus 5-phospho-alpha-D-ribosyl diphosphate, pH 8.5, 25°C) [Pedreno 2012]; 0.0257 mM for L-histidine (Kis-value, non competitive versus 5-phospho-alpha-D-ribosyl diphosphate, pH 8.5, 25°C) [Pedreno 2012]; 0.0269 mM for L-histidine (uncompetitive versus ATP, pH 8.75, 25°C) [Pedreno 2012]; 0.0279 mM for L-histidine (uncompetitive versus ATP, pH 8.5, 25°C) [Pedreno 2012]; 0.0504 mM for L-histidine (uncompetitive versus ATP, pH 9.0, 25°C) [Pedreno 2012]; 0.1094 mM for L-histidine (uncompetitive versus ATP, pH 9.25, 25°C) [Pedreno 2012]
IC50 in Mycobacterium tuberculosis: 0.004 mM for 1-[(5,6-diphenyl-1,2,4-triazin-3-yl)sulfanyl]-3-(1,3-thiazol-2-yl)propan-2-one [Cho 2008]; 0.0055 mM for 4-methoxybenzyl 2-methyl-5-oxo-4,7-dithiophen-2-yl-1,4,5,6,7,8-hexahydroquinoline-3-carboxylate [Cho 2008]; 0.006 mM for N-[3-[(6-nitro-1,3-benzothiazol-2-yl)amino]-3-oxo-1-phenylpropyl]benzamide [Cho 2008]; 0.0119 mM for (4E)-4-[(4-chlorophenyl)(hydroxy)methylidene]-1-(pyridin-3-ylmethyl)-5-(3,4,5-trimethoxyphenyl)pyrrolidine-2,3-dione [Cho 2008]; 0.0139 mM for 2-[(2-bromo-3,5-dinitrophenyl)carbonyl]-N-phenylhydrazinecarboxamide [Cho 2008]; 0.033 mM for L-histidine (pH 8.5, 25°C) [Pedreno 2012]
KM in Mycobacterium tuberculosis: 0.049 mM for 5-phospho-alpha-D-ribose 1-diphosphate (pH 8.5, 25°C) [Pedreno 2012]; 0.263 mM for ATP (pH 8.5, 25°C) [Pedreno 2012]
Subunits in Mycobacterium tuberculosis: dimer (active form) [Cho 2003]; hexamer (inactive form, in complex with histidine) [Cho 2003]; homohexamer (6 * 31515.1, ESI-MS, gel filtration, His-tagged protein, not influenced by allosteric inhibitor L-histidine or ATP) [Pedreno 2012]; homohexamer or heterooctamer (the long-form enzyme is a homohexamer with each chain comprised of the catalytic core, and a covalent C-terminal regulatory domain containing the allosteric binding site for histidine. The short-form is a hetero-octamer containing two catalytic dimers that associate with a second discrete domain (denoted HisZ) for allosteric regulation by the binding of histidine) [Moggre 2017]
Molecular weight in Mycobacterium tuberculosis: 180000 Da (gel filtration) [Pedreno 2012]
Crystal structure in Mycobacterium tuberculosis: hanging drop vapour diffusion method at 16°C, the apocrystals are obtained using 0.1 M buffer MES pH 6.5 and magnesium sulfate as precipitant, crystals in the presence of AMP and histidine are obtained using 0.1 M sodium citrate pH 5.6, 0.5 M ammonium sulfate and 1 M lithium sulfate with 5 mM AMP and 0.1 mM histidine [Cho 2003]; HisG co-crystallized with compound 6, to 2.9 A resolution [Cho 2008]; hanging drop vapor diffusion method [Moggre 2017]
Cloning in Mycobacterium tuberculosis: expressed in Escherichia coli [Cho 2003]; codon adapted to Escherichia coli, synthetically prepared, His-tagged protein expressed in Escherichia coli BL21(DE3)pLysS [Pedreno 2012]
Purification in Mycobacterium tuberculosis: nickel-nitrilotriacetic acid column, Sephadex G-200 later on [Cho 2003]; immobilized metal ion affinity chromatography (Ni2+) [Pedreno 2012]; metal affinity column chromatography and Sephacryl S-200 gel filtration [Moggre 2017]
Application in Mycobacterium tuberculosis: drug development (HisG represents a potential drug target for tuberculosis) [Cho 2008]
Names used in Mycobacterium tuberculosis: ATP phosphoribosyl transferase [Cho 2008]; ATP-PRTase [Cho 2008]; HisG [Cho 2008]; ATP phosphoribosyltransferase [Pedreno 2012]; adenosine triphosphate phosphoribosyltransferase [Moggre 2017]; ATP-PRT [Moggre 2017]

Protein in Lactococcus lactis: studied in [Champagne 2005, Champagne 2006]; hisG (Q02129) [Moggre 2017]
Reaction and mechanism in Lactococcus lactis: 1-(5-phospho-beta-D-ribosyl)-ATP + diphosphate = ATP + 5-phospho-alpha-D-ribose 1-diphosphate (substrate binding sites, active site structure, switch between active and inactive conformation) [Champagne 2005]
Natural substrates and products in Lactococcus lactis: ATP + 5-phospho-alpha-D-ribose 1-diphosphate <=> 1-(5-phospho-D-ribosyl)-ATP + diphosphate (first step in histidine biosynthesis) [Champagne 2005]; ATP + 5-phospho-alpha-D-ribose 1-diphosphate -> 1-(5-phospho-D-ribosyl)-ATP + diphosphate (first reaction of histidine biosynthesis) [Champagne 2006]; 1-(5-phospho-beta-D-ribosyl)-ATP + diphosphate <=> ATP + 5-phospho-alpha-D-ribose 1-diphosphate [Moggre 2017]
Substrates and products in Lactococcus lactis: ATP + 5-phospho-alpha-D-ribose 1-diphosphate <=> 1-(5-phospho-D-ribosyl)-ATP + diphosphate [Champagne 2005]; the enzyme comprises 4 catalytic subunits HisGs and 4 regulatory subunits HisZ with histidine as a ligand, 8 histidine binding sites at the subunit interfaces [Champagne 2005]
Metals and ions in Lactococcus lactis: Mg2+ (dependent on) [Champagne 2005]; Mg2+ (required for activity) [Moggre 2017]
Activators (+) in Lactococcus lactis: ATP (binding activates the enzyme complex to the R-state) [Champagne 2005]
Inhibitors (-) in Lactococcus lactis: ADP [Champagne 2005]; AMP (inhibits the enzyme complex together with histidine to the T-state) [Champagne 2005]; histidine (feedback inhibition, inhibits the enzyme complex together with ATP to the T-state, no inhibition of mutants E130A and Y268F/Y269F) [Champagne 2005]; AMP (competitive) [Champagne 2006]; histidine (noncompetitive) [Champagne 2006]; AMP [Moggre 2017]; L-histidine [Moggre 2017]
Ki in Lactococcus lactis: 0.0811 mM for histidine (25°C, pH 8) [Champagne 2006]; 1.44 mM for AMP (25°C, pH 8) [Champagne 2006]
KM in Lactococcus lactis: 0.0184 mM for 5-phospho-alpha-D-ribose 1-diphosphate (25°C, pH 8, wild-type enzyme) [Champagne 2006]; 0.0712 mM for 5-phospho-alpha-D-ribose 1-diphosphate (25°C, pH 8, mutant enzyme D155A) [Champagne 2006]; 0.09 mM for 5-phospho-alpha-D-ribose 1-diphosphate (25°C, pH 8, mutant enzyme K8A) [Champagne 2006]; 0.901 mM for 5-phospho-alpha-D-ribose 1-diphosphate (25°C, pH 8, mutant enzyme T162A) [Champagne 2006]; 0.94 mM for 5-phospho-alpha-D-ribose 1-diphosphate (25°C, pH 8, mutant enzyme K50A) [Champagne 2006]; 1.05 mM for ATP (25°C, pH 8, mutant enzyme T162A) [Champagne 2006]; 1.07 mM for ATP (25°C, pH 8, mutant enzyme T159A) [Champagne 2006]; 2.7 mM for ATP (25°C, pH 8, wild-type enzyme) [Champagne 2006]; 4.7 mM for ATP (25°C, pH 8, mutant enzyme D155A) [Champagne 2006]; 5 mM for ATP (25°C, pH 8, mutant enzyme K50A) [Champagne 2006]; 5.15 mM for 5-phospho-alpha-D-ribose 1-diphosphate (25°C, pH 8, mutant enzyme T159A) [Champagne 2006]; 8.45 mM for ATP (25°C, pH 8, mutant enzyme K8A) [Champagne 2006]
kcat in Lactococcus lactis: for 5-phospho-alpha-D-ribose 1-diphosphate (25°C, pH 8, mutant enzyme K50A) [Champagne 2006]; 0.84 s-1 for 5-phospho-alpha-D-ribose 1-diphosphate (25°C, pH 8, mutant enzyme T162A) [Champagne 2006]; 1.07 s-1 for 5-phospho-alpha-D-ribose 1-diphosphate (25°C, pH 8, mutant enzyme K8A) [Champagne 2006]; 1.2 s-1 for 5-phospho-alpha-D-ribose 1-diphosphate (25°C, pH 8, mutant enzyme T159A) [Champagne 2006]; 2.7 s-1 for 5-phospho-alpha-D-ribose 1-diphosphate (25°C, pH 8, wild-type enzyme) [Champagne 2006]; 2.83 s-1 for 5-phospho-alpha-D-ribose 1-diphosphate (25°C, pH 8, mutant enzyme D155A) [Champagne 2006]; 6.16 s-1 for 5-phospho-alpha-D-ribose 1-diphosphate (25°C, pH 8, mutant enzyme K50A) [Champagne 2006]
Variants in Lactococcus lactis: E130A (site-directed mutagenesis, about 60% reduced activity compared to the wild-type enzyme, no inhibition by histidine) [Champagne 2005]; Y268F/Y269F (site-directed mutagenesis, about 30% reduced activity compared to the wild-type enzyme, no inhibition by histidine) [Champagne 2005]; D155A (slight increase in kcat, 3.9fold increase in KM-value for 5-phospho-alpha-D-ribose 1-diphosphate, 1.7fold increase in Km-value for ATP) [Champagne 2006]; K50A (2.3fold increase in kcat, 51fold increase in KM-value for 5-phospho-alpha-D-ribose 1-diphosphate, 1.8fold increase in Km-value for ATP) [Champagne 2006]; K8A (2.5fold decrease in kcat, 4.9fold increase in KM-value for 5-phospho-alpha-D-ribose 1-diphosphate, 3.1fold increase in Km-value for ATP) [Champagne 2006]; S140A (mutant is unstable, kinetic parameters can not be determined) [Champagne 2006]; T159A (2.2fold decrease in kcat, 280fold increase in KM-value for 5-phospho-alpha-D-ribose 1-diphosphate, 2.5fold decrease in Km-value for ATP) [Champagne 2006]; T162A (3.2fold decrease in kcat, 49fold increase in KM-value for 5-phospho-alpha-D-ribose 1-diphosphate, 2.6fold decrease in Km-value for ATP) [Champagne 2006]
Subunits in Lactococcus lactis: overall structure and monomer architecture, several motif 2 loops in both subunit types, switch structure between active and inactive conformation [Champagne 2005]; octamer (4 * catalytic subunit HisGs + 4 * regulatory subunit HisZ, (alpha,beta)4) [Champagne 2005]; octamer (four HisGS catalytic subunits related to periplasmic binding proteins and four HisZ regulatory subunits that resemble histidyl-tRNA synthetases) [Champagne 2006]; homohexamer or heterooctamer (the long-form enzyme is a homohexamer with each chain comprised of the catalytic core, and a covalent C-terminal regulatory domain containing the allosteric binding site for histidine. The short-form is a hetero-octamer containing two catalytic dimers that associate with a second discrete domain (denoted HisZ) for allosteric regulation by the binding of histidine) [Moggre 2017]
Crystal structure in Lactococcus lactis: purified recombinant wild-type and selenomethionine-labeled enzyme complex, the latter additionally by microseeding, hanging drop vapour diffusion method, 0.002 ml well solution containing 15-25% v/v PEG 400, 0.1 M Tris-HCl, pH 7.5, 0.2 M MgCl2, mixed with equal volume of protein solution containing 10-16 mg/ml protein, 10 mM ATP, or 10 mM N-1-methyl-ATP and 5 mM 5-phospho-alpha-D-ribose 1-diphosphate, crystal growth is dependent on ATP or N-1-methyl-ATP, derivatization with 2.5 mM sodium tungstate dihydrate, cryoprotection with 17-18% glycerol, X-ray diffraction structure determination and analysis at 2.9-3.2 A resolution [Champagne 2005]
Cloning in Lactococcus lactis: overexpression of subunits HisGs and HisZ comprising complex in Escherichia coli strain BL21(DE3) as wild-type, or in strain B834 as selenomethionine-labeled complex [Champagne 2005]
Purification in Lactococcus lactis: recombinant wild-type and selenomethionine-labeled enzyme complex comprising subunits HisGs and HisZ from Escherichia coli [Champagne 2005]; metal affinity column chromatography [Moggre 2017]
Names used in Lactococcus lactis: ATP phosphoribosyl transferase [Champagne 2005]; ATP-PRT [Champagne 2006, Moggre 2017]; adenosine triphosphate phosphoribosyltransferase [Moggre 2017]

Protein in Acinetobacter baumannii: studied in [Read 2022]; hisG (A0A7U3XWM9), hisZ (B2HWK9) (subunits HisG and HisZ) [Read 2024a, Read 2024b]
Natural substrates and products in Acinetobacter baumannii: ATP + 5-phospho-alpha-D-ribose 1-diphosphate -> 1-(5-phospho-beta-D-ribosyl)-ATP + diphosphate [Read 2022]; ATP + 5-phospho-alpha-D-ribose 1-diphosphate <=> 1-(5-phospho-beta-D-ribosyl)-ATP + diphosphate [Read 2024a, Read 2024b]; 1-(5-phospho-beta-D-ribosyl)-ATP + diphosphate <=> ATP + 5-phospho-alpha-D-ribose 1-diphosphate [Read 2024b]
Substrates and products in Acinetobacter baumannii: ADP + 5-phospho-alpha-D-ribose 1-diphosphate <=> 1-(5-phospho-beta-D-ribosyl)-ADP + diphosphate [Read 2024a]
Metals and ions in Acinetobacter baumannii: Mg2+ (dependent on) [Read 2024a, Read 2024b]; Mn2+ (Mn2+ enhances subunit HisGS catalysis at 25°C) [Read 2024a]; Mn2+ (kcat is enhanced when Mn2+ replaces Mg2+ as the divalent metal) [Read 2024b]
Activators (+) in Acinetobacter baumannii: KCl (dependent on) [Read 2024b]
Inhibitors (-) in Acinetobacter baumannii: L-histidine (noncompetitive inhibition, subunit HisZ activates subunit HisGS and mediates allosteric inhibition by histidine) [Read 2022]; L-histidine (histidine allosterically inhibits the enzyme in a negative feedback control mechanism) [Read 2024a]
KM in Acinetobacter baumannii: 0.096 mM for 5-phospho-alpha-D-ribose 1-diphosphate (full length enzyme, with ADP as cosubstrate, in the presence of Mg2+, at pH 7.5 and 25°C) [Read 2024a]; 0.14 mM for 5-phospho-alpha-D-ribose 1-diphosphate (full length enzyme, with ATP as cosubstrate, in the presence of Mg2+, at pH 7.5 and 25°C) [Read 2024a]; 0.19 mM for ATP (full length enzyme, in the presence of Mg2+, at pH 7.5 and 25°C) [Read 2024a]; 0.36 mM for ADP (full length enzyme, in the presence of Mg2+, at pH 7.5 and 25°C) [Read 2024a]; 0.39 mM for ATP (subunit HisGs, in the presence of Mn2+, at pH 7.5 and 25°C) [Read 2024a]; 0.44 mM for 5-phospho-alpha-D-ribose 1-diphosphate (subunit HisGs, with ADP as cosubstrate,in the presence of Mn2+, at pH 7.5 and 25°C) [Read 2024a]; 0.6 mM for 5-phospho-alpha-D-ribose 1-diphosphate (subunit HisGs, with ATP as cosubstrate, in the presence of Mg2+, at pH 7.5 and 25°C) [Read 2024a]; 0.6 mM for 5-phospho-alpha-D-ribose 1-diphosphate (subunit HisGs, with ATP as cosubstrate, in the presence of Mn2+, at pH 7.5 and 25°C) [Read 2024a]; 0.83 mM for ATP (subunit HisGs, in the presence of Mg2+, at pH 7.5 and 25°C) [Read 2024a]; 1.2 mM for 5-phospho-alpha-D-ribose 1-diphosphate (subunit HisGs, with ADP as cosubstrate, in the presence of Mg2+, at pH 7.5 and 25°C) [Read 2024a]; 1.5 mM for ADP (subunit HisGs, in the presence of Mg2+, at pH 7.5 and 25°C) [Read 2024a]; 2.2 mM for ADP (subunit HisGs, in the presence of Mn2+, at pH 7.5 and 25°C) [Read 2024a]; 0.111 mM for 1-(5-phospho-beta-D-ribosyl)-ATP (at pH 8.5 and 5°C) [Read 2024b]; 0.23 mM for ATP (at pH 8.5 and 5°C) [Read 2024b]
kcat in Acinetobacter baumannii: 0.384 s-1 for ATP (subunit HisGs, in the presence of Mg2+, at pH 7.5 and 25°C) [Read 2024a]; 0.48 s-1 for ADP (subunit HisGs, in the presence of Mg2+, at pH 7.5 and 25°C) [Read 2024a]; 0.94 s-1 for ATP (subunit HisGs, in the presence of Mn2+, at pH 7.5 and 25°C) [Read 2024a]; 3.3 s-1 for ADP (subunit HisGs, in the presence of Mn2+, at pH 7.5 and 25°C) [Read 2024a]; 10.8 s-1 for ATP (full length enzyme, in the presence of Mg2+, at pH 7.5 and 25°C) [Read 2024a]; 16.6 s-1 for ADP (full length enzyme, in the presence of Mg2+, at pH 7.5 and 25°C) [Read 2024a]; 2.95 s-1 for 1-(5-phospho-beta-D-ribosyl)-ATP (at pH 8.5 and 5°C) [Read 2024b]; 2.95 s-1 for ATP (at pH 8.5 and 5°C) [Read 2024b]
kcat/KM in Acinetobacter baumannii: 0.32 mM-1 s-1 for ADP (subunit HisGs, in the presence of Mg2+, at pH 7.5 and 25°C) [Read 2024a]; 0.4 mM-1 s-1 for 5-phospho-alpha-D-ribose 1-diphosphate (subunit HisGs, with ADP as cosubstrate, in the presence of Mg2+, at pH 7.5 and 25°C) [Read 2024a]; 0.46 mM-1 s-1 for ATP (subunit HisGs, in the presence of Mg2+, at pH 7.5 and 25°C) [Read 2024a]; 0.64 mM-1 s-1 for 5-phospho-alpha-D-ribose 1-diphosphate (subunit HisGs, with ATP as cosubstrate, in the presence of Mg2+, at pH 7.5 and 25°C) [Read 2024a]; 1.5 mM-1 s-1 for ADP (subunit HisGs, in the presence of Mn2+, at pH 7.5 and 25°C) [Read 2024a]; 1.6 mM-1 s-1 for 5-phospho-alpha-D-ribose 1-diphosphate (subunit HisGs, with ATP as cosubstrate, in the presence of Mn2+, at pH 7.5 and 25°C) [Read 2024a]; 2.4 mM-1 s-1 for ATP (subunit HisGs, in the presence of Mn2+, at pH 7.5 and 25°C) [Read 2024a]; 8 mM-1 s-1 for 5-phospho-alpha-D-ribose 1-diphosphate (subunit HisGs, with ADP as cosubstrate,in the presence of Mn2+, at pH 7.5 and 25°C) [Read 2024a]; 46 mM-1 s-1 for ADP (full length enzyme, in the presence of Mg2+, at pH 7.5 and 25°C) [Read 2024a]; 57 mM-1 s-1 for ATP (full length enzyme, in the presence of Mg2+, at pH 7.5 and 25°C) [Read 2024a]; 77 mM-1 s-1 for 5-phospho-alpha-D-ribose 1-diphosphate (full length enzyme, with ATP as cosubstrate, in the presence of Mg2+, at pH 7.5 and 25°C) [Read 2024a]; 170 mM-1 s-1 for 5-phospho-alpha-D-ribose 1-diphosphate (full length enzyme, with ADP as cosubstrate, in the presence of Mg2+, at pH 7.5 and 25°C) [Read 2024a]; 13 mM-1 s-1 for ATP (at pH 8.5 and 5°C) [Read 2024b]; 27 mM-1 s-1 for 1-(5-phospho-beta-D-ribosyl)-ATP (at pH 8.5 and 5°C) [Read 2024b]
Function in Acinetobacter baumannii: metabolism (the enzyme catalyzes the first step of histidine biosynthesis) [Read 2022]; physiological function (subunit HisGS is necessary for the bacterium to persist in the lung during pneumonia) [Read 2022]
Variants in Acinetobacter baumannii: R70A (the mutation causes an about 5fold decrease in kcat compared to the wild type enzyme and nullifies the higher enzyme kcat with ADP as substrate observed with the wild type variant at 25°C) [Read 2024b]
Subunits in Acinetobacter baumannii: heterooctamer (catalytic (HisGS) and regulatory (HisZ) subunits assemble in a heterooctamer) [Read 2022]; heterooctamer (the catalytic subunit, HisGs, is allosterically activated upon binding of the regulatory subunit, HisZ, to form the heterooctameric holoenzyme) [Read 2024a]
pH optimum in Acinetobacter baumannii: 8-9.5 [Read 2024a]
Crystal structure in Acinetobacter baumannii: hanging drop vapor diffusion method, using 0.2 M sodium nitrate, 0.1 M bis-Tris propane pH 8.5, and 20% (w/v) polyethylene glycol 3350 [Read 2024a]
Cloning in Acinetobacter baumannii: expressed in Escherichia coli BL21(DE3) cells [Read 2024b]
Names used in Acinetobacter baumannii: ATPPRT [Read 2022, Read 2024a]; ATPPRT (the enzyme is a multi-protein complex where the regulatory protein HisZ allosterically enhances catalysis by the catalytic protein HisGS) [Read 2024b]

Protein in Escherichia coli: studied in [Tebar 1976, Dall-Larsen 1976, Kryvi 1973, Lohkamp 2000]; hisG (P60757) [Lohkamp 2004]
Reaction and mechanism in Escherichia coli: 1-(5-phospho-beta-D-ribosyl)-ATP + diphosphate = ATP + 5-phospho-alpha-D-ribose 1-diphosphate (sequential kinetic mechanism in biosynthetic direction, ordered bi-bi mechanism with ATP binding first to free enzyme and phosphoribosyl-ATP dissociating last from enzyme-product complexes) [Tebar 1976]; 1-(5-phospho-beta-D-ribosyl)-ATP + diphosphate = ATP + 5-phospho-alpha-D-ribose 1-diphosphate (double displacement mechanism) [Tebar 1976]; 1-(5-phospho-beta-D-ribosyl)-ATP + diphosphate = ATP + 5-phospho-alpha-D-ribose 1-diphosphate (substrate binding sites, e.g. Cys104, Asn75, Ser154, Glu156, and Val155, reaction mechanism) [Lohkamp 2004]
Natural substrates and products in Escherichia coli: ATP + 5-phospho-alpha-D-ribose 1-diphosphate -> diphosphate + N-1-(5'-phosphoribosyl)-ATP (first step in histidine biosynthesis) [Tebar 1976, Dall-Larsen 1976, Kryvi 1973, Lohkamp 2000]; ATP + 5-phospho-alpha-D-ribose 1-diphosphate -> 1-(5-phospho-D-ribosyl)-ATP + diphosphate (first step in histidine biosynthesis, enzyme is regulated in a complex allosterical manner, it is a key enzyme is control of the metabolic flux through the pathway) [Lohkamp 2004]
Substrates and products in Escherichia coli: ATP + 5-phospho-alpha-D-ribose 1-diphosphate -> 1-(5-phospho-D-ribosyl)-ATP + diphosphate [Tebar 1976, Kryvi 1973, Lohkamp 2000, Lohkamp 2004]; ATP + 5-phospho-alpha-D-ribose 1-diphosphate <=> 1-(5-phospho-D-ribosyl)-ATP + diphosphate [Dall-Larsen 1976]
Metals and ions in Escherichia coli: Mg2+ (required for substrate binding) [Lohkamp 2004]
Inhibitors (-) in Escherichia coli: AMP (linear competitive inhibitor with respect to ATP, stabilizes the enzyme to thermal inactivation, protect the ordered enzymatic structure against thermodenaturation) [Tebar 1976, Kryvi 1973]; ATP (inhibits the reaction at high concentrations) [Tebar 1976]; L-histidine (feed-back inhibition; stabilizes the enzyme to thermal inactivation, protects the ordered enzymatic structure against thermodenaturation, no interaction with binding sites) [Tebar 1976, Kryvi 1973]; dicoumarol (competitive with respect to ATP, inhibitor in both directions, diminishes yield of phosphoribosyladenosine triphosphate by acting as parasite substrate) [Dall-Larsen 1976]; dinitrophenol (diminishes yield of phosphoribosyladenosine triphosphate by acting as parasite substrate) [Dall-Larsen 1976]; L-histidine (feed-back inhibition) [Dall-Larsen 1976, Lohkamp 2000]; carbonylcyanide m-chlorophenylhydrazone, which is a potent inhibitor of several enzymes with adenine-containing substrates or coenzymes has no effect [Dall-Larsen 1976]; Pentachlorophenol (competitive to ATP, inhibitor in both directions, diminishes yield of phosphoribosyladenosine triphosphate by acting as parasite substrate) [Dall-Larsen 1976]; AMP (binding structure and inhibition mode) [Lohkamp 2004]
Subunits in Escherichia coli: hexamer (6 * 33367, dimers arranged in a hexamer, in the presence of AMP) [Lohkamp 2000]; quarternary structure [Lohkamp 2004]
Molecular weight in Escherichia coli: 33367 Da (6 * 33367, dimers arranged in a hexamer, in the presence of AMP) [Lohkamp 2000]; 186000 Da (dynamic light scattering in the presence of AMP or histidine) [Lohkamp 2000]
Thermal stability in Escherichia coli: heat inactivation depends on protein concentration and inhibitors [Kryvi 1973]; 47.5 °C (1.9 mg enzyme/ml, 80 min, 75% loss of activity without addition of AMP, with 0.05 mM AMP about 60% loss of activity, with 0.5 mM AMP about 40% loss of activity, with 5 mM AMP about 25% loss of activity) [Kryvi 1973]; 48 °C (3 mg enzyme/ml, 10 min, 15% remaining activity without addition of histidine, with 0.000086 mM histidine about 15% remaining activity after 15 min, with 0.00069 mM histidine about 70% remaining activity after 80 min, with 0.00345 mM histidine about 80% remaining activity after 80 min, with 0.0069 mM histidine about 55% remaining activity after 50 min) [Kryvi 1973]
Stability in Escherichia coli: histidine or AMP stabilizes the enzyme with respect to thermal inactivation [Kryvi 1973]
Storage in Escherichia coli: -20°C, 50 mM Tris-HCl, pH 7.5, 0.4 mM DTT and one protease inhibitor per litre, 50% v/v glycerol, long term storage [Lohkamp 2000]
Crystal structure in Escherichia coli: vapour diffusion method, trigonal prisms are obtained using 1.3 M sodium tartrate, 50-200 mM magnesium chloride, 100 mM citrate buffer pH 5.6 and enzyme in the presence of 2 mM AMP, round shaped crystals are obtained with 1.36-1.44 M ammonium sulfate, 0-0.3 M sodium chloride, 100 mM HEPES buffer pH 7.5 and enzyme in the presence of 2 mM AMP [Lohkamp 2000]; purified recombinant selenomethionine-labeled enzyme in complex with inhibitor AMP or with product 1-(5-phospho-D-ribosyl)-ATP, X-ray diffraction enzyme-inhibitor complex structure determination and analysis at 2.7 A resolution, X-ray diffraction enzyme-product complex structure determination and analysis at 2.9 A resolution, modeling [Lohkamp 2004]
Cloning in Escherichia coli: expression of selenomethionine-labeled enzyme in strain B834(DE3) [Lohkamp 2004]
Purification in Escherichia coli: centrifugation and DEAE-Sephacel anion-exchange column [Lohkamp 2000]; recombinant selenomethionine-labeled enzyme from strain B834(DE3) [Lohkamp 2004]
Names used in Escherichia coli: ATP-phosphoribosyltransferase [Lohkamp 2004]; ATP-PRT [Lohkamp 2004]

Protein in Medicago truncatula: MTR_4g130680 (G7JFL4) [Ruszkowski 2018]
Natural substrates and products in Medicago truncatula: 1-(5-phospho-beta-D-ribosyl)-ATP + diphosphate <=> ATP + 5-phospho-alpha-D-ribose 1-diphosphate [Ruszkowski 2018]; ATP + 5-phospho-alpha-D-ribose 1-diphosphate <=> 1-(5-phospho-beta-D-ribosyl)-ATP + diphosphate [Ruszkowski 2018]
Metals and ions in Medicago truncatula: Mg2+ (10 mM used in assay conditions) [Ruszkowski 2018]
Inhibitors (-) in Medicago truncatula: AMP (competitive inhibition) [Ruszkowski 2018]; L-histidine (complete inhibition at 0.1 mM) [Ruszkowski 2018]
IC50 in Medicago truncatula: 0.0061 mM for L-histidine (in the presence of 2 mM AMP, at pH 8.0 and 24°C) [Ruszkowski 2018]; 0.0301 mM for L-histidine (in the absence of AMP, at pH 8.0 and 24°C) [Ruszkowski 2018]
KM in Medicago truncatula: 0.182 mM for 5-phospho-alpha-D-ribose 1-diphosphate (at pH 8.0 and 24°C) [Ruszkowski 2018]; 0.47 mM for ATP (at pH 8.0 and 24°C) [Ruszkowski 2018]
kcat in Medicago truncatula: 0.57 s-1 for ATP (at pH 8.0 and 24°C) [Ruszkowski 2018]; 0.57 s-1 for 5-phospho-alpha-D-ribose 1-diphosphate (at pH 8.0 and 24°C) [Ruszkowski 2018]
kcat/KM in Medicago truncatula: 1.2 mM-1 s-1 for ATP (at pH 8.0 and 24°C) [Ruszkowski 2018]; 3.1 mM-1 s-1 for 5-phospho-alpha-D-ribose 1-diphosphate (at pH 8.0 and 24°C) [Ruszkowski 2018]
Localisation in Medicago truncatula: chloroplast [Ruszkowski 2018]
Source tissue in Medicago truncatula: leaf [Ruszkowski 2018]
Subunits in Medicago truncatula: homohexamer (x-ray crystallography) [Ruszkowski 2018]
Crystal structure in Medicago truncatula: native and SeMet-labeled enzyme, hanging drop vapor diffusion method, using 2.53 M NaCl, 100 mM Bis-Tris propane pH 6.3, and 10% (v/v) glycerol [Ruszkowski 2018]
Cloning in Medicago truncatula: expressed in Escherichia coli BL21 gold cells [Ruszkowski 2018]
Purification in Medicago truncatula: HisTrap resin column chromatography and Superdex S200 gel filtration [Ruszkowski 2018]
Names used in Medicago truncatula: ATP-PRT1 [Ruszkowski 2018]

References:
[Martin 1963] Martin, R.G. The first enzyme in histidine biosynthesis: the nature of feedback inhibition by histidine (1963), J. Biol. Chem., 238, 257-268.
[Tebar 1976] Tebar, A.R.; Ballesteros, A.O. Kinetic properties of ATP phosphoribosyltransferase of Escherichia coli (1976), Mol. Cell. Biochem., 11, 131-136.
[Ames 1961] Ames, B.N.; Martin, R.G.; Garry, B.J. The first step in histidine biosynthesis (1961), J. Biol. Chem., 236, 2019-2026.
[Voll 1967] Voll, M.J.; Appella, E.; Martin, R.G. Purification and composition studies of phosphoribosyladenosine triphosphate:pyrophosphate phosphoribosyltransferase, the first enzyme of histidine biosynthesis (1967), J. Biol. Chem., 242, 1760-1767.
[Dall-Larsen 1976] Dall-Larsen, T.; Kryvi, H.; Klungsoyr, L. Dinitrophenol, dicoumarol and pentachlorophenol as inhibitors and parasite substrates in the ATP phosphoribosyltransferase reaction (1976), Eur. J. Biochem., 66, 443-446.
[Kryvi 1973] Kryvi, H. Thermal stability of phosphoribosyladenosine triphosphate synthetase as reflected in its circular dichroism and activity properties. Effect of inhibitors (1973), Biochim. Biophys. Acta, 317, 123-130.
[Parsons 1974] Parsons, S.M.; Koshland, D.E. A rapid isolation of phosphoribosyladenosine triphosphate synthetase and comparison to native enzyme (1974), J. Biol. Chem., 249, 4104-4109.
[Lohkamp 2000] Lohkamp, B.; Coggins, J.R.; Lapthorn, A.J. Purification, crystallization and preliminary x-ray crystallographic analysis of ATP-phosphoribosyltransferase from Escherichia coli (2000), Acta Crystallogr. Sect. D, 56, 1488-1491.
[Cho 2003] Cho, Y.; Sharma, V.; Sacchettini, J.C. Crystal structure of ATP phosphoribosyltransferase from Mycobacterium tuberculosis (2003), J. Biol. Chem., 278, 8333-8339.
[Champagne 2005] Champagne, K.S.; Sissler, M.; Larrabee, Y.; Doublie, S.; Francklyn, C.S. Activation of the hetero-octameric ATP phosphoribosyl transferase through subunit interface rearrangement by a tRNA synthetase paralog (2005), J. Biol. Chem., 280, 34096-34104.
[Lohkamp 2004] Lohkamp, B.; McDermott, G.; Campbell, S.A.; Coggins, J.R.; Lapthorn, A.J. The structure of Escherichia coli ATP-phosphoribosyltransferase: identification of substrate binding sites and mode of AMP inhibition (2004), J. Mol. Biol., 336, 131-144.
[Champagne 2006] Champagne, K.S.; Piscitelli, E.; Francklyn, C.S. Substrate recognition by the hetero-octameric ATP phosphoribosyltransferase from Lactococcus lactis (2006), Biochemistry, 45, 14933-14943.
[Cho 2008] Cho, Y.; Ioerger, T.R.; Sacchettini, J.C. Discovery of novel nitrobenzothiazole inhibitors for Mycobacterium tuberculosis ATP phosphoribosyl transferase (HisG) through virtual screening (2008), J. Med. Chem., 51, 5984-5992.
[Pedreno 2012] Pedreno, S.; Pisco, J.P.; Larrouy-Maumus, G.; Kelly, G.; de Carvalho, L.P. Mechanism of feedback allosteric inhibition of ATP phosphoribosyltransferase (2012), Biochemistry, 51, 8027-8038.
[Moggre 2017] Moggre, G.J.; Poulin, M.B.; Tyler, P.C.; Schramm, V.L.; Parker, E.J. Transition state analysis of adenosine triphosphate phosphoribosyltransferase (2017), ACS Chem. Biol., 12, 2662-2670 .
[Ruszkowski 2018] Ruszkowski, M. Guarding the gateway to histidine biosynthesis in plants Medicago truncatula ATP-phosphoribosyltransferase in relaxed and tense states (2018), Biochem. J., 475, 2681-2697 .
[Read 2022] Read, B.J.; Fisher, G.; Wissett, O.L.R.; Machado, T.F.G.; Nicholson, J.; Mitchell, J.B.O.; da Silva, R.G. Allosteric inhibition of Acinetobacter baumannii ATP phosphoribosyltransferase by protein dipeptide and protein protein interactions (2022), ACS Infect. Dis., 8, 197-209.
[Read 2024a] Read, B.J.; Cadzow, A.F.; Alphey, M.S.; Mitchell, J.B.O.; da Silva, R.G. Crystal structure, steady-state, and pre-steady-state kinetics of Acinetobacter baumannii ATP phosphoribosyltransferase (2024), Biochemistry, 63, 230-240.
[Read 2024b] Read, B.J.; Mitchell, J.B.O.; da Silva, R.G. Allosteric activation unveils protein-mass modulation of ATP phosphoribosyltransferase product release (2024), Commun. Chem., 7, 77.